E3 ubiquitin ligase: Fbxw5 (F-box and WD-40 domain protein 5)
Species: Mus musculus
Database: UbiBrowser, known E3 ligase substrates
Description: E3 family: F-box

Substrates (1):
- Map3k5 (mitogen-activated protein kinase kinase kinase 5): FBXW5 is the central component of the SCF complex (SCFFbxw5 ) that directly interacts with and ubiquitinates ASK1 in hepatocytes during NASH development; PMID 30703849
